microRNA: hsa-miR-4804-3p
Species: Homo sapiens
Database: miRTarBase
Content: experimentally tested microRNA to target interactions; genes are those of the organism named

Weak evidence from HITS-CLIP, PMID 19536157 (1):
PDS5A

Weak evidence from HITS-CLIP, PMID 23313552 (1):
- TMEM70 (transmembrane protein 70)

Weak evidence from HITS-CLIP, PMID 23824327 (6):
- UTP15 (UTP15 small subunit processome component)
- PDCD4 (programmed cell death 4)
- SLFN12L (schlafen family member 12 like)
- TMEM33 (transmembrane protein 33)
- STAT3 (signal transducer and activator of transcription 3)
- FPR3 (formyl peptide receptor 3)

Weak evidence from HITS-CLIP, PMID 27418678 (2):
FGF23, SON

Weak evidence from HITS-CLIP, PMID 28735896 (1):
- AFF2 (ALF transcription elongation factor 2)

Weak evidence from PAR-CLIP, PMID 20371350 (5):
EXOC8, JUN, MAP3K21, SRSF10, ZBTB25

Weak evidence from PAR-CLIP, PMID 21572407 (13):
- AHI1 (Abelson helper integration site 1)
- LPGAT1 (lysophosphatidylglycerol acyltransferase 1)
- SAMD12 (sterile alpha motif domain containing 12)
- EIF2S1 (eukaryotic translation initiation factor 2 subunit alpha)
- RRN3 (RNA polymerase I transcription factor RRN3)
- LNPEP (leucyl and cystinyl aminopeptidase)
- RREB1 (ras responsive element binding protein 1)
- TFAP4 (transcription factor AP-4)
- ARL8A (ARF like GTPase 8A)
- VAT1 (vesicle amine transport 1)
- PRKAA2 (protein kinase AMP-activated catalytic subunit alpha 2)
- MFAP3 (microfibril associated protein 3)
- PRRC1 (proline rich coiled-coil 1)

Weak evidence from PAR-CLIP, PMID 22012620 (4):
- ZMAT3 (zinc finger matrin-type 3)
- GALNT8 (polypeptide N-acetylgalactosaminyltransferase 8)
- RAB8B (RAB8B, member RAS oncogene family)
- ERMP1 (endoplasmic reticulum metallopeptidase 1)

Weak evidence from PAR-CLIP, PMID 22100165 (8):
ATAD2, CCDC88C, CELF1, GSTCD, ITGA2, ORMDL1, RASD2, TP53INP1

Weak evidence from PAR-CLIP, PMID 22291592 (3):
CDCA7, GLDN, TRIM67

Weak evidence from PAR-CLIP, PMID 23446348 (1):
- MTPAP (mitochondrial poly(A) polymerase)

Weak evidence from PAR-CLIP, PMID 23592263 (11):
- ATP6V0A2 (ATPase H+ transporting V0 subunit a2)
- COPZ1 (coat protein complex I subunit zeta 1)
- CTSV (cathepsin V)
- CYP8B1 (cytochrome P450 family 8 subfamily B member 1)
- IL6ST (interleukin 6 cytokine family signal transducer)
- KLHL11 (kelch like family member 11)
- SLC30A7 (solute carrier family 30 member 7)
- SPRED1 (sprouty related EVH1 domain containing 1)
- ZNF639 (zinc finger protein 639)
- ZNF669 (zinc finger protein 669)
- ZNF788P (zinc finger family member 788, pseudogene)

Weak evidence from PAR-CLIP, PMID 26701625 (2):
CCND1 HMGA2

Weak evidence from PAR-CLIP, PMID 27292025 (6):
- B2M (beta-2-microglobulin)
- KLF12 (KLF transcription factor 12)
- LRCH3 (leucine rich repeats and calponin homology domain containing 3)
- NUDT7 (nudix hydrolase 7)
- RAP1GAP2 (RAP1 GTPase activating protein 2)
- RPRD1A (regulation of nuclear pre-mRNA domain containing 1A)
